MTMR7: pathway-derived functional interactions
Reactome functional interaction network. Organism: Homo sapiens.

MTMR7 is functionally linked, without direction, to [same complex, shared input] MTMR9.